Module M56.28: anaerobic respiration
Escherichia coli str. K-12 substr. MG1655, Abasy Atlas

Enriched processes: anaerobic respiration (GO:0009061, q = 8.5e-05); cytochrome c-heme linkage via heme-L-cysteine (GO:0018378, q = 1.4e-05); anaerobic electron transport chain (GO:0019645, q = 4.3e-03); respiratory electron transport chain (GO:0022904, q = 6.6e-03); nitrate assimilation (GO:0042128, q = 6.4e-06); cellular respiration (GO:0045333, q = 1.8e-04)
Method: natural decomposition of the regulatory network into locally independent modules

Genes:
- cysG: CysG
- fdnG: formate dehydrogenase N, α subunit
- fdnH: formate dehydrogenase N, β subunit
- fdnI: formate dehydrogenase N, γ subunit
- narP: NarP
- nirB: nitrite reductase, large subunit
- nirC: nitrite transporter NirC
- nirD: nitrite reductase, small subunit
- nrfA: formate dependent nitrite reductase - NrfA subunit
- nrfB: formate-dependent nitrite reductase - penta-heme cytochrome c
- nrfC: formate-dependent nitrite reductase, 4Fe-4S subunit
- nrfD: formate dependent nitrate reductase - NrfD subunit
- nrfE: formate-dependent nitrite reductase; possible assembly function
- nrfF: activator of formate-dependent nitrite reductase complex
- nrfG: NrfG
- ydhT: conserved protein
- ydhU: predicted cytochrome
- ydhV: predicted oxidoreductase
- ydhW: predicted protein
- ydhX: predicted 4Fe-4S ferredoxin-type protein
- ydhY: predicted 4Fe-4S ferredoxin-type protein
- yeaR: conserved protein
- yoaG: predicted protein
- ytfE: protein involved in repair of stress-damaged iron-sulfur clusters
